Tbx20: innate immunity interactions
Curated in InnateDB. Organism: Mus musculus.

Tbx20 interacts with Smad1 (physical association). pull down, epithelial cell, cervical cancer cell line, PMID 19661464; anti tag coimmunoprecipitation, epithelial cell, cervical cancer cell line, PMID 19661464
Tbx20 interacts with Smad5 (physical association). pull down, epithelial cell, cervical cancer cell line, PMID 19661464; anti tag coimmunoprecipitation, epithelial cell, cervical cancer cell line, PMID 19661464